Organism: Homo sapiens
Source: HumanCyc (gene list; steps from MetaCyc)

Reaction steps:
1. D-erythrose 4-phosphate + H2O => D-erythrose + phosphate (EC 3.1.3.-)
2. D-erythrose + NAD(P)H + H+ <=> erythritol + NAD(P)+ (EC 1.1.1.2)

Genes (3): ADH1B, ADH1C, SORD

This is the pathway erythritol biosynthesis II

Identifier: PWY-8373
Pathway class: Erythritol Biosynthesis
Linked pathways: D-erythrose 4-phosphate -> pentose phosphate pathway
Expected taxonomic range: Eukaryota
